Protein complexes predicted from mass spectrometry experiments, hu.MAP 3.0, confidence level 5 of 6 (1 is the highest)
Organism: Homo sapiens

Complex 10232.1: MAT2A, MAT1A, SARS2
Complex 10233.1: ANOS1, TSHZ3, ZBTB1, ZFP37
Complex 10234.1: VNN1, NICOL1, LRRC55, COX18, C1orf159
Complex 10235.1: TEAD1, YAP1, VGLL4, TEAD4, TEAD2, TEAD3, WWTR1, AMOTL2
Complex 10236.1: GNB3, GNG2, GNGT1, GNA12, WDFY1
Complex 10237.1: WTIP, GATA1, TRIP6, EFL1
Complex 10238.1: KLHL33, ADCYAP1, AMER1, SAV1
Complex 10239.1: ATP4A, LUM, LRRC57, ZNF488, LRRC40
Complex 10240.1: PGM3, UMPS, GART, ARL1, GALK1, IRAK1, MSH6, COQ8A, PELO, FBXL12, GGT7, NUBP2
Complex 10241.1: CD1B, PDIA3, ALPK1
Complex 10242.1: CAPN8, CAPNS1, CAPN1, CAPN2, CAST, LIX1L
Complex 10243.1: VPS37D, VSTM2A, POLM, ACAD8
Complex 10244.1: DBT, PIAS4, PTGR3, MMAB, TRMT61B, CARS2
Complex 10245.1: ACKR3, ATP5PO, SLC38A5, SLC6A5
Complex 10246.1: HSPA12A, AKAP12, HSPA12B, TMEM51
Complex 10247.1: TLL1, BMP1, CLIP1, LCN6
Complex 10248.1: EYA2, EYA4, SIX5, EYA3, SIX2
Complex 10249.1: NEBL, ZNF688, KDM5C, GTF3C1, LASP1, USP34, ZNF764, GTF3C4, PNMA2, GTF3C5, GTF3C3
Complex 10250.1: C1orf226, EPB41L2, NOS1AP, PRPF40A, ZRANB2, RBM25, CSNK2A1, AKAP17A, SRSF11, NOLC1, RNPS1, DDX60L, NKAPL, ARL6IP4, JMJD6, RSBN1L, NKAP, VANGL1, ZCCHC10, NAF1, RSRC1, PNN, EPB41L1, USP42, CWC22, ZCCHC17, ARGLU1, CWC25, PHRF1, NFKBIL1, PUF60, DDX41, ACIN1, SRRM2, LUC7L2
Complex 10251.1: CLEC10A, NETO2, GLG1, HS6ST2, UST
Complex 10252.1: PON1, PON3, CLEC2B, GABRQ
Complex 10253.1: FIBP, CDK5, TMEM94, CCNI, CDK5R1, C2CD5, CABLES1, CABLES2, CNPPD1
Complex 10254.1: SOWAHB, DIAPH1, SOWAHC
Complex 10255.1: PLSCR1, PRAF2, RTN2, ARL6IP5, RTN3, CYP2A6, NCAM1, HSD17B2, REEP5, IFITM3, DAZAP2, ARL6IP1, MOG, RTN1, TMEM128, FAM241A, TMEM170A, DYRK2, SCAMP4, FAM241B, REEP6, MIMS2, TMEM68, PRRT1, TMEM208, RTN4, GDE1, RABAC1, PILRB, SIGLEC9
Complex 10256.1: SLC25A6, GALNT1, PRSS8, SV2A
Complex 10257.1: PAPLN, THOP1, B3GLCT
Complex 10258.1: KDM1A, EEF1AKMT4-ECE2, ZMYM3, GSE1, ZMYM4, RCOR2, PHF21A, PWWP2A, TRERF1, PHF12, OVOL2, ZSCAN5A, DNTTIP1, ADNP, HMG20B, RCOR3, RERE, ZMYM2, RCOR1
Complex 10259.1: SCO2, NUBP1, NUBP2
Complex 10260.1: MPO, ELANE, CTSG, ITGAM, ANXA3, BPI, MMP8, PRTN3, MNDA, ARHGDIB, SMIM8, EGFL8, CYP3A43, GNG8
Complex 10261.1: ASTE1, CCDC85A, BARD1
Complex 10262.1: EWSR1, CAPN13, FSAF1, RP9
Complex 10263.1: POU2F2, FAAP20, TMEM108
Complex 10264.1: ZBTB39, AOPEP, Q9NVL1
Complex 10265.1: DEFA5, ARHGAP19, ZBTB33, SHLD2
Complex 10266.1: UNC119B, PDE9A, SPDEF, PRKG2, UNC119, AVPI1, DENND4C, CYS1, RNF34, RSPRY1, MACIR, PSKH2, CFAP74, PRDM16, PALD1, LZTS1
Complex 10267.1: TOMM40, GP5, CLN3, SNX19, UBIAD1
Complex 10268.1: LY6D, MCOLN2, MCOLN3, ACY3, MCOLN1, KCNQ5, DAGLA
Complex 10269.1: AIRE, HSPE1, FABP5, CPA4
Complex 10270.1: MYL12B, MYL3, MYH9, MYH10, IQGAP1, MYL6, IQGAP2, MYH14, SYNPO, PTGR3, JMY, FBXO40
Complex 10271.1: ATG7, C22orf39, ATG10, RWDD2A
